ModelSEED biochemistry: compounds

6-hydroxy-2-(4-glucosyl-phenoxymethylene)-benzofuran-3-one (cpd34733): formula C21H20O10, charge 0, mass 432.383; SMILES O=C1/C(=C/Oc2ccc(O[C@@H]3O[C@H](CO)[C@@H](O)[C@H](O)[C@H]3O)cc2)Oc2cc(O)ccc21; InChIKey OIZZVOLGZMHZEV-AXJSTMCESA-N; synonyms QVE 4'-O-beta-D-glucoside; quinol vinyl ether 4'-O-beta-D-glucoside; MetaCyc CPD-17482; reaction: O2 + 2-(6-oxo-1-oxaspiro[2.5]octa-4-glucosyl)-6-hydroxy-1-benzofuran-3-one <=> H2O2 + 6-hydroxy-2-(4-glucosyl-phenoxymethylene)-benzofuran-3-one (rxn42973)
4-hydroxybenzoate hydrazide (cpd34736): formula C7H8N2O2, charge 0, mass 152.152; SMILES NNC(=O)c1ccc(O)cc1; InChIKey ZMZGIVVRBMFZSG-UHFFFAOYSA-N; synonyms 4-hydroxybenzoic acid hydrazide; MetaCyc CPD-17685
1-methyl-dATP (cpd34737): formula C11H15N5O12P3, charge -3, mass 501.179; SMILES Cn1cnc2c(ncn2[C@H]2C[C@H](O)[C@@H](COP(=O)([O-])OP(=O)([O-])OP(=O)([O-])[O-])O2)c1=[NH2+]; InChIKey IHCUIOJGPHXEOP-XLPZGREQSA-K; synonyms 1-methyldeoxyadenosine triphosphate; N1-methyl-2'-deoxyadenosine 5'-triphosphate; MetaCyc CPD-20036; reaction: O2 + 2-Oxoglutarate + 1-methyl-dATP => CO2 + Succinate + Formaldehyde + H+ + dATP (rxn40936)
S-hydroxycysteine (cpd34739): formula C3H7NO3S, charge 0, mass 137.153; SMILES [NH3+][C@@H](CSO)C(=O)[O-]; InChIKey FXIRVRPOOYSARH-REOHCLBHSA-N; synonyms S-hydroxy-L-cysteine; MetaCyc CPD-19198
Na2B4O7(H2O)10 (cpd34741): synonyms sodium tetraborate decahydrate; MetaCyc CPD0-2506
(3S,4R)-4'-methoxyisoflavan-2',4,7-triol (cpd34743): formula C16H16O5, charge 0, mass 288.299; SMILES COc1ccc([C@H]2COc3cc(O)ccc3[C@@H]2O)c(O)c1; InChIKey YZBBUYKPTHDZHF-CJNGLKHVSA-N; synonyms (3S,4R)-3-(2-hydroxy-4-methoxyphenyl)-3,4-dihydro-2H-chromene-4,7-diol; (3S,4R)-3-(2-hydroxy-4-methoxyphenyl)chromane-4,7-diol; (3S,4R)-7,2'-dihydroxy-4'-methoxyisoflavanol; (3S,4R)-DMI; MetaCyc CPD-20032; ChEBI 142866; reaction: (3S,4R)-4'-methoxyisoflavan-2',4,7-triol => H2O + (+)-Medicarpin (rxn41140)
(8E,10E)-dodeca-8,10-dienoyl-CoA (cpd34746): formula C33H50N7O17P3S, charge -4, mass 941.776; SMILES C/C=C/C=C/CCCCCCC(=O)SCCNC(=O)CCNC(=O)[C@H](O)C(C)(C)COP(=O)([O-])OP(=O)([O-])OC[C@H]1O[C@@H](n2cnc3c(N)ncnc32)[C@H](O)[C@@H]1OP(=O)([O-])[O-]; InChIKey LGIVCJVHKAFGGL-LOIYTIAWSA-J; MetaCyc CPD-17796; reaction: O2 + 2 H+ + 2 FERROCYTOCHROME-B5 + (9E)-dodecenoyl-CoA <=> 2 H2O + 2 FERRICYTOCHROME-B5 + (8E,10E)-dodeca-8,10-dienoyl-CoA (rxn41634)
indol-3-ylmethylcarbamodithiolate (cpd34748): formula C10H9N2S2, charge -1, mass 222.322; SMILES S=C([S-])NCc1c[nH]c2ccccc12; InChIKey BRFHLEGABAOFLT-UHFFFAOYSA-M; MetaCyc CPD-21173; reaction: S-Adenosyl-L-methionine + indol-3-ylmethylcarbamodithiolate <=> S-Adenosyl-homocysteine + H+ + brassinin (rxn47201)
3,3-dimethyl-1-butanol (cpd34750): formula C6H14O, charge 0, mass 102.176; SMILES CC(C)(C)CCO; InChIKey DUXCSEISVMREAX-UHFFFAOYSA-N; MetaCyc CPD-20998
3-hydroxy-3,20:6,18-diepoxypimara-7,15-dien-18-one (cpd34752): formula C20H26O4, charge 0, mass 330.423; SMILES C=C[C@]1(C)CCC2C(=CC3OC(=O)[C@]4(C)C3[C@]23CC[C@@]4(O)OC3)C1; InChIKey SONPFFIKLYCKOY-NXJDOPPKSA-N; MetaCyc CPD-16731
2-deoxy-beta-L-fucose (cpd34753): formula C6H12O4, charge 0, mass 148.158; SMILES C[C@@H]1O[C@H](O)C[C@H](O)[C@@H]1O; InChIKey FDWRIIDFYSUTDP-OMMKOOBNSA-N; MetaCyc CPD-15813
N-acetyl-alpha-D-muramoyl-L-alanine(1-) (cpd34754): formula C14H23N2O9, charge -1, mass 363.344; SMILES CC(=O)N[C@@H]1[C@@H](O[C@H](C)C(=O)N[C@@H](C)C(=O)[O-])[C@H](O)[C@@H](CO)O[C@@H]1O; InChIKey ICMUIFDBEVJCQA-GFBFODDVSA-M; synonyms N-acetyl-alpha-D-muramoyl-L-alanine; N-acetylmuramoyl-L-alaninate; MetaCyc CPD-15184; reaction: H2O + N-acetyl-alpha-D-muramoyl-L-alanine(1-) <=> L-Alanine + N-Acetylmuramate (rxn41790)
5,9,11-trihydroxy-3,3-dimethyl-2,3-dihydropyrano[3,2-a]xanthen-12(1H)-one (cpd34757): formula C18H14O6, charge -2, mass 327.313; SMILES CC1(C)CCc2c(c([O-])cc3oc4cc([O-])cc(O)c4c(=O)c23)O1; InChIKey JXBWMJZDYVJVIV-UHFFFAOYSA-L; synonyms hyperxanthone E; pyrano[3,2-a]xanthen-12(1H)-one, 2,3-dihydro-5,9,11-trihydroxy-3,3-dimethyl-; MetaCyc CPD-14997; reaction: DMAPP + 2,4,6-Trihydroxybenzophenone => PPi + 5,9,11-trihydroxy-3,3-dimethyl-2,3-dihydropyrano[3,2-a]xanthen-12(1H)-one (rxn46464)
alpha-D-fructofuranose 1-phosphate (cpd34758): formula C6H11O9P, charge -2, mass 258.121; SMILES O=P([O-])([O-])OC[C@]1(O)O[C@H](CO)[C@@H](O)[C@@H]1O; InChIKey RHKKZBWRNHGJEZ-ZXXMMSQZSA-L; synonyms alpha-D-fructofuranose-1-P; MetaCyc CPD-16154; reaction: H+ [inside] + alpha-D-fructofuranose [outside] + PTSH-PHOSPHORYLATED [inside] <=> Protein-Histidines [inside] + alpha-D-fructofuranose 1-phosphate [inside] (rxn43066)
pseudo-conhydrine (cpd34759): formula C8H18NO, charge 1, mass 144.236; SMILES CCCC1CCC(O)C[NH2+]1; InChIKey BQSAUYXITCMAKS-UHFFFAOYSA-O; MetaCyc CPD-14514; reaction: Acceptor + pseudo-conhydrine <=> H+ + Donor-H2 + 5-hydroxy-gamma-coniceine (rxn41019)
phosphatidylserine (1-palmitoyl, 2-cis-vaccenoyl) (cpd34760): formula C40H75NO10P, charge -1, mass 761.007; SMILES CCCCCC/C=C\CCCCCCCCCC(=O)O[C@H](COC(=O)CCCCCCCCCCCCCCC)COP(=O)([O-])OC[C@H]([NH3+])C(=O)[O-]; InChIKey DHTAMDRFOGPYHA-FXBTWRSESA-M; MetaCyc CPD-18365
2,4-diamino-2,4,6-trideoxy-D-glucopyranose (cpd34765): formula C6H15N2O3, charge 1, mass 164.204; SMILES C[C@H]1OC(O)[C@H](N)[C@@H](O)[C@@H]1[NH3+]; InChIKey LEJHBBPEPOZERQ-RSVSWTKNSA-O; synonyms bacillosamine (pyranose form); MetaCyc CPD-20923
13-hydroxymelleolide K (cpd34769): formula C23H27ClO7, charge 0, mass 450.915; SMILES Cc1c(Cl)c(O)cc(O)c1C(=O)O[C@@H]1C[C@]2(C)[C@H]3CC(C)(C)C[C@@]3(O)C=C(C=O)[C@]12O; InChIKey YLRYEAULWVNKHX-ORDITMOKSA-N; MetaCyc CPD-20197
marnerol (cpd34770): formula C30H52O, charge 0, mass 428.74; SMILES CC(C)=CCC/C(C)=C/CC/C(C)=C/CC[C@]1(C)[C@H](C)CCC(=C(C)C)[C@H]1CCCO; InChIKey AARUWLXSIZJQDK-OPEBEUCHSA-N; MetaCyc CPD-21326; reaction: O2 + Reduced flavin + marnerol <=> H2O + H+ + Flavin + 23-hydroxymarnerol (rxn41747)
4-O-beta-D-mannopyranosyl-alpha-D-mannopyranose (cpd34771): formula C12H22O11, charge 0, mass 342.299; SMILES OC[C@H]1O[C@@H](O[C@H]2[C@H](O)[C@H](O)[C@@H](O)O[C@@H]2CO)[C@@H](O)[C@@H](O)[C@@H]1O; InChIKey GUBGYTABKSRVRQ-TYAPZPMWSA-N; synonyms beta-D-mannopyranosyl-(1->4)-alpha-D-mannopyranose; MetaCyc CPD-16554
L-prolyl-trans-4-hydroxy-L-proline (cpd34772): formula C10H16N2O4, charge 0, mass 228.247; SMILES O=C([O-])[C@@H]1C[C@@H](O)CN1C(=O)[C@@H]1CCC[NH2+]1; InChIKey ONPXCLZMBSJLSP-CSMHCCOUSA-N; MetaCyc CPD-20360
phenyl-Cobeta-cyanolcobamide (cpd34773): formula C60H84CoN12O15P-, charge -1, mass 1303.299; SMILES CC1=C2[N]3[C@H]([C@H](CC(N)=O)[C@@]2(C)CCC(=O)NC[C@@H](C)OP(=O)([O-])O[C@H]2[C@@H](O)[C@@H](Oc4ccccc4)O[C@@H]2CO)[C@]2(C)[N+]4=C(C(C)=C5[N+]6=C(C=C7[N](->[Co-2]364[C]#N)=C1[C@@H](CCC(N)=O)C7(C)C)[C@@H](CCC(N)=O)[C@]5(C)CC(N)=O)[C@@H](CCC(N)=O)[C@]2(C)CC(N)=O; InChIKey VHJOYZLTPLJIFZ-NSXVPDJBSA-N; MetaCyc CPD-20869
4-nitrophenyl-beta-D-galactofuranoside (cpd34775): formula C12H15NO8, charge 0, mass 301.252; SMILES O=[N+]([O-])c1ccc(O[C@@H]2O[C@@H]([C@H](O)CO)[C@H](O)[C@H]2O)cc1; InChIKey RMQNVZDXEMOJCW-PZWNZHSQSA-N; synonyms p-nitrophenyl-beta-D-galactofuranoside; pNPbetaGalf; MetaCyc CPD-20117; reaction: H2O + 4-nitrophenyl-beta-D-galactofuranoside <=> PNP + D-galactofuransoe (rxn45797)
oryzalide A (cpd34776): formula C19H28O4, charge 0, mass 320.428; SMILES CC1(C)C(=O)O[C@@H](O)[C@]2(C)[C@@H]1CC[C@@]13C[C@@H](CC[C@H]12)[C@]1(C)OC31; InChIKey JEZFFKVMFCDTRK-SESIOFODSA-N; MetaCyc CPD-16665; reaction: ent-2alpha-Hydroxyisokaurene => oryzalide A (rxn47050)
macabarterin (cpd34777): formula C46H37O32, charge -1, mass 1102.787; SMILES O=C(O[C@@H]1O[C@@H]2COC(=O)c3cc(O)c(O)c(O)c3-c3c(cc(O)c([O-])c3O)C(=O)O[C@@H]3[C@H]1OC(=O)c1cc(O)c(O)c4c1[C@@H]1[C@@]5(C[C@]6(O)OC[C@@H](O)[C@@H]6O[C@@H]5C(O)(O)C(O)(O)[C@]1(O)O4)C(=O)O[C@@H]32)c1cc(O)c(O)c(O)c1; InChIKey VISRMSOIXCRLBK-KEUKPHDASA-M; MetaCyc CPD-17771
2-(2-chloro-4-methylsulfonylbenzoyl)cyclohexane-1,3-dione (cpd34778): formula C14H12ClO5S, charge -1, mass 328.767; SMILES CS(=O)(=O)c1ccc(C(=O)[C-]2C(=O)CCCC2=O)c(Cl)c1; InChIKey JUIICZZZJYCFTD-UHFFFAOYSA-N; synonyms sulcotrione; MetaCyc CPD-19563
2-bromo-3-(4-nitrophenyl)propanoate (cpd34779): formula C9H7BrNO4, charge -1, mass 273.063; SMILES O=C([O-])C(Br)Cc1ccc([N+](=O)[O-])cc1; InChIKey UOMCKHFTGNAYBX-UHFFFAOYSA-M; MetaCyc CPD-21209; reaction: GSH + 2-bromo-3-(4-nitrophenyl)propanoate <=> H+ + HBr + 2-(glutathion-S-yl)-3-(4-nitrophenyl)propanoate (rxn41910)
(+)-corvol ether B (cpd34780): formula C15H26O, charge 0, mass 222.37; SMILES CC(C)[C@@H]1O[C@]2(C)CC[C@@H]3[C@@H](C)CC[C@@]31C2; InChIKey SWPWNLQMJDQTRD-XPABHHOTSA-N; synonyms (1S*,3R*,5aR*,6S*,8aR*)-3,6-dimethyl-1-(propan-2-yl)hexahydro-1H,3H-3,8a-methanocyclopenta[c]oxepine; (1S,3R,5aR,6S,8aR)-3,6-dimethyl-1-(propan-2-yl)hexahydro-1H,3H-3,8a-methanocyclopenta[c]oxepine; MetaCyc CPD-20083; ChEBI 137536; reaction: H2O + Farnesyldiphosphate <=> PPi + (+)-corvol ether B (rxn44170)
(3R,2'S)-myxol 2'-(2,4-di-O-methyl-alpha-L-fucoside (cpd34782): formula C48H70O7, charge 0, mass 759.077; SMILES CO[C@@H]1[C@H](O[C@@H](/C=C/C(C)=C/C=C/C(C)=C/C=C/C(C)=C/C=C/C=C(C)/C=C/C=C(C)/C=C/C2=C(C)C[C@@H](O)CC2(C)C)C(C)(C)O)O[C@@H](C)[C@@H](OC)[C@H]1O; InChIKey YNIWMLHSONPLJN-DKXBYFALSA-N; synonyms myxol 2'-dimethyl-fucoside; MetaCyc CPD-17672
saframycin MX1 (cpd34784): formula C29H39N4O9, charge 1, mass 587.648; SMILES COC1=C(C)C(=O)C2=C(C1=O)[C@H](CNC(=O)[C@H](C)[NH3+])N1[C@@H](O)[C@H]3[C@@H](OC)c4c(O)c(C)c(OC)c(O)c4[C@H]([C@@H]1C2)N3C; InChIKey QSLZNGPMBOCIAZ-KMBUAGLISA-O; MetaCyc CPD-18037
1,4-dimethylimidazole (cpd34786): formula C5H8N2, charge 0, mass 96.132; SMILES Cc1cn(C)cn1; InChIKey BLHTXORQJNCSII-UHFFFAOYSA-N; MetaCyc CPD-19704
Acarviosin (cpd34789): formula C14H25NO8, charge 0, mass 335.353; SMILES CO[C@H]1O[C@H](C)[C@@H](N[C@@H]2C=C(CO)[C@H](O)[C@@H](O)[C@@H]2O)[C@H](O)[C@H]1O; InChIKey KFHKERRGDZTZQJ-HHHVGSORSA-N; MetaCyc CPD-17553
phenylpropane (cpd34790): formula C9H12, charge 0, mass 120.194; SMILES CCCc1ccccc1; InChIKey ODLMAHJVESYWTB-UHFFFAOYSA-N; synonyms 1-phenylpropane; 1-propylbenzene; propylbenzene; MetaCyc CPD-20037
arnamial (cpd34791): formula C24H29ClO5, charge 0, mass 432.943; SMILES COc1cc(O)c(C(=O)O[C@@H]2C[C@@]3(C)C2=C(C=O)C[C@@H]2CC(C)(C)C[C@@H]23)c(C)c1Cl; InChIKey HTYGPZSURXEEQG-OGWDGIBJSA-N; MetaCyc CPD-20184
(-)-palustrol (cpd34792): formula C15H26O, charge 0, mass 222.37; SMILES CC1CC[C@@]2(O)C(C)CC[C@@H]3[C@H](C12)C3(C)C; InChIKey QWRTXOOFEHOROQ-PEYUSLCASA-N; MetaCyc CPD-20254
methyl propanoate (cpd34794): formula C4H8O2, charge 0, mass 88.106; SMILES CCC(=O)OC; InChIKey RJUFJBKOKNCXHH-UHFFFAOYSA-N; MetaCyc CPD-15782
3-mercapto-3-methylbutyl formate (cpd34795): formula C6H12O2S, charge 0, mass 148.22; SMILES CC(C)(S)CCOC=O; InChIKey VTAPYUYITKYXJB-UHFFFAOYSA-N; synonyms 3-methyl-3-sulfanylbutyl formate; MetaCyc CPD-21348
(13R)-edaxadiene (cpd34796): formula C20H34O, charge 0, mass 290.488; SMILES C=CC(C)(O)CC[C@@]1(C)[C@@H]2CCCC(C)(C)C2=CC[C@@H]1C; InChIKey TXBORCBWDUAHAC-MFHCWRBVSA-N; synonyms (13R)-isotuberculosinol; (13R)-nosyberkol; (3R)-3-methyl-5-[(1R,2S,8aS)-1,2,5,5-tetramethyl-1,2,3,5,6,7,8,8a-octahydronaphthalen-1-yl]pent-1-en-3-ol; MetaCyc CPD-15047; ChEBI 63178; reaction: H2O + Halima-5(6),13-dien-15-yl diphosphate => PPi + (13R)-edaxadiene (rxn47900)
3,4'-dimethylkaempferol (cpd34797): formula C17H13O6, charge -1, mass 314.294; SMILES COc1ccc(-c2oc3cc([O-])cc(O)c3c(=O)c2OC)cc1; InChIKey RJCJVIFSIXKSAH-UHFFFAOYSA-M; synonyms kaempferol 3,4'-dimethyl ether; MetaCyc CPD-14952; reaction: S-Adenosyl-L-methionine + Kaempferide <=> S-Adenosyl-homocysteine + H+ + 3,4'-dimethylkaempferol (rxn43635)
2-bromoethanesulfonate (cpd34798): formula C2H4BrO3S, charge -1, mass 188.016; SMILES O=S(=O)([O-])CCBr; InChIKey OQFSYHWITGFERZ-UHFFFAOYSA-M; MetaCyc CPD-19053